Category: Prolonged Electroretinal Response Suppression
Organism: Homo sapiens
Source: DisGeNet, disease

Members (2):
- RGS9, RGS9BP